ketotetrose-phosphate aldolase
Rhea reaction RHEA:20932

Enzyme classification: EC 4.1.2.2, ketotetrose-phosphate aldolase
Equation: L-erythrulose 1-phosphate = dihydroxyacetone phosphate + formaldehyde
Left side:
- L-erythrulose 1-phosphate [L-erythrulose 1-phosphate(2−)]: CHEBI:58002; formula C4H7O7P, charge -2; SMILES O=C(COP(=O)([O-])[O-])[C@@H](O)CO
Right side:
- dihydroxyacetone phosphate [glycerone phosphate(2−)]: CHEBI:57642; formula C3H5O6P, charge -2; SMILES O=C(CO)COP(=O)([O-])[O-]
- formaldehyde: CHEBI:16842; formula CH2O, charge 0; SMILES C=O
Reaction SMILES (left to right): O=C(COP(=O)([O-])[O-])[C@@H](O)CO>>O=C(CO)COP(=O)([O-])[O-].[H]C([H])=O
Status: approved, chemically balanced.
Gene Ontology function: GO:0050014 ketotetrose-phosphate aldolase activity
Cross-references: MetaCyc KETOTETROSE-PHOSPHATE-ALDOLASE-RXN; KEGG R01014

Literature: PMID:13044785
